MNXR110347: flavanone lyase (decyclizing)

Reaction: isoliquiritigenin = (2S)-liquiritigenin
Mass and charge balanced.
Compounds:
- isoliquiritigenin (MNXM1106769; chebi:310312), C15H12O4, charge 0, SMILES O=C(/C=C/C1=CC=C(O)C=C1)C1=C(O)C=C(O)C=C1
- (2S)-liquiritigenin (MNXM1370925; chebi:28777), C15H12O4, charge 0, SMILES O=C1C[C@@H](C2=CC=C(O)C=C2)OC2=C1C=CC(O)=C2
EC numbers: 5.5.1.6 (chalcone isomerase)

The same reaction in each source database:
- KEGG R06556 (flavanone lyase (decyclizing)): Isoliquiritigenin <=> Liquiritigenin
- MetaCyc RXN-3221: isoliquiritigenin => (2S)-liquiritigenin
- Rhea 79903: isoliquiritigenin = (2S)-liquiritigenin
- SABIO-RK 6132: Isoliquiritigenin = Liquiritigenin
- ModelSEED rxn04411 (flavanone lyase (decyclizing); R06556): Isoliquiritigenin = Liquiritigenin
- ModelSEED rxn27752 (RXN-3221.d; flavanone lyase (decyclizing)): Isoliquiritigenin = Liquiritigenin
